Organism: Mus musculus
Source: PhosphoSitePlus regulatory sites

Modified sites with a known effect (2):
- S870 phosphorylation: NLWKRRGsSGETLRY | process: signaling pathway regulation | note: required for activation of ERK signaling and intracellular Ca2+ oscillations | PMID 25639954
- S1158 phosphorylation: LVALTPPsPFRDSVD | domain GluR_Homer-bdg | function: molecular association, regulation; protein conformation | protein binding: PIN1 (induced); HOMER1 (induced) | note: increases mGluR5-dependent NMDAR current, necessary for Cocaine-sensitivity, HOMER1a enables Pin1 interaction;  FRMPD4 required for binding;  reduced signaling prevents inflammatory pain | PMID 22561452; 23911326

Protein: Grm5 (glutamate receptor, metabotropic 5)
Protein type: GPCR, family 3; Membrane protein, integral; Membrane protein, multi-pass; Receptor, GPCR
UniProt: Q3UVX5
